Leucomycin V
KEGG compound C13103

## Properties
  Formula: C35H59NO13
  Exact mass: 701.3986
  Mol weight: 701.84

## Classification
  Lipids > PK  Polyketides > PK04 Macrolides and lactone polyketides

## Cross-references
  CAS: 22875-15-6
  PubChem: 585167
  ChEBI: 31753
  NIKKAJI: J1.000F
